bisphenol S
Diaphanosoma celebensis, Comparative Toxicogenomics Database, MeSH C543008

Bisphenol S results in decreased expression of mRNA:
- ECR, USP (PMID 31030948)

Bisphenol S affects the expression of mRNA alternative form:
- ECR (PMID 31030948)

Effects on cell and tissue processes:
- bisphenol S results in decreased hatching, in Body Regions (PMID 36087704)
- bisphenol S affects nuclear receptor activity, in Tissues (PMID 36087704)
- [bisphenol S affects nuclear receptor activity] which affects the susceptibility to Ecdysteroids, in Tissues (PMID 36087704)
- [bisphenol S affects nuclear receptor activity] which affects the susceptibility to Juvenile Hormones, in Tissues (PMID 36087704)
- bisphenol S results in increased positive regulation of brood size (PMID 36087704)
